GUCY2F: pathway-derived functional interactions
Reactome functional interaction network. Organism: Homo sapiens.

GUCY2F is functionally linked, without direction, to [activation, inhibition, same complex, shared input] GUCA1A, GUCA1B.
GUCY2F is inhibited by (-) [inhibition, same complex, shared input] GUCA1C.